PI3K/Akt contribution to the regulation of alternative splicing and viruses utilizing the pathway for splicing regulation
Make Yourself at Home: Viral Hijacking of the PI3K/Akt Signaling Pathway. Nora Diehl, et al. Viruses. 2013 Dec;5(12):3192-3212. PMC3967167, F3

PI3K/Akt contribution to the regulation of alternative splicing and viruses utilizing the pathway for splicing regulation. After PI3K-mediated phosphorylation, Akt indirectly—through SRPK1/2—or directly phosphorylates SR proteins resulting in their translocation into the nucleus where they bind to corresponding pre-mRNAs. hnRNP proteins can also be targeted by Akt-mediated phosphorylation. Measles virus (MV) interferes with PI3K activity, leading to altered SR protein phosphorylation and subsequently to the alternative splicing of a constitutively active isoform of the PIP3 phosphatase SHIP, namely SIP110, which results in the down regulation of Akt activity (this route is marked with blue arrows). The adenovirus E4-ORF1 protein and herpes simplex virus 1 (HSV-1) control SR protein activity in support of viral replication either through modulating PP2A or SRPK1 activity. Human immunodeficiency virus (HIV-1) seems to depend on PI3K activity for accurate splicing of its own mRNA.

Candidate Homo sapiens genes, from OCR of the figure and alias matching: INPP5D, AKT1, AKT2, AKT3, PTPA, SRPK1, HNRNPC, HNRNPDL
